Pathway figure: Proposed pentalenolactone biosynthetic pathway
Paper: Pentalenolactone biosynthesis. Molecular cloning and assignment of biochemical function to PtlF, a short-chain dehydrogenase from Streptomyces avermitilis, and identification of a new biosynthetic intermediate. Zheng You, et al. Arch Biochem Biophys. ;459(2):233-240. PMC1857356, Scheme 1
Possible Homo sapiens genes, matched automatically to the figure's text: PPOX, STAB2
